carbidopa, levodopa drug combination
Homo sapiens, Comparative Toxicogenomics Database, MeSH C009265

Carbidopa, levodopa drug combination results in decreased expression of protein:
- DDC (PMID 2760634)

Interactions in context:
- carbidopa, levodopa drug combination inhibits the reaction [Labetalol results in increased expression of PRL protein] (PMID 7105431)
